# C5a-C8y:O5a+*-*+C8y:C1b+N1b-C1b+N5x; N1b-N5x:*-*:C5a+C8y-C8y+C8y; N5x-N4x:*-*:C8y+C8y-C8y+C8y; N5x-N4y:*-C8y:C8x+C8y-C8x+C8y
KEGG reaction class RC00857 (atom-type changes at the reaction centre, the different atoms and the matched atoms)

[Substrate-product pairs]
- Renilla luciferin / Oxidized Renilla luciferin
- Watasenia luciferin / Oxidized Watasenia luciferin
- Oplophorus luciferin / Oxidized Oplophorus luciferin

[Reactions]
- Renilla luciferin + Oxygen <=> Oxidized Renilla luciferin + CO2 (R03137)
- Watasenia luciferin + Oxygen <=> Oxidized Watasenia luciferin + hn + CO2 (R04078)
- Oplophorus luciferin + Oxygen <=> Oxidized Oplophorus luciferin + hn + CO2 (R07128)
